SynGO synapse annotation of Ube2v1
Organism: Rattus norvegicus
Type: Gene Ontology causal activity model
Rationale: "In vitro ubiquitination assays using purified proteins showed that TRAF6, in conjunction with Ubc13/Uev1A, effectively delivered the ubiquitin moieties to PSD-95, which did not occur when TRAF6, UbK63, Ubc13, Uev1A, or PSD-95 was omitted from the reaction mix (Fig. 3E)." "The activity-dependent assembly/disassembly of K63-polyUb chains may involve dynamic regulation of the E2-E3-substrate-DUB multiprotein complex we have identified in the PSD. The Ubc13/Uev1A dimer remains the only known K63-selective E2 that, together with the RING-domain family E3 ligase TRAF6, catalyzes the assembly of K63-polyUb chains on substrates. Our results suggest that the Ubc13/Uev1A-TRAF6 complex binds the PSD-95 NT and delivers ubiquitin moieties to cognate lysine sites.". Experimental description: M&M: "high-density (1 × 106) hippocampal neurons were prepared from E18 rat embryos"
Gene products: Ube2v1

Annotated activities:
1. activity of Ube2v1 [RNAi, cell fractionation, cell-based assay, qualitative western immunoblotting: PMID 28973854]
   part of: regulation protein catabolic process at postsynapse (occurs in glutamatergic synapse (part of hippocampal formation)) [PMID 28973854]